Simple signaling pathway diagram
FN1 shapes the behavior of papillary thyroid carcinoma through alternative splicing of EDB region. Mian Liu, et al. Sci Rep. 2025;15(NA). PMC11695688, F9

A simple signaling pathway diagram. FN1 plays both oncogenic and tumor suppressive roles combined with p53 signaling pathway owing to the alternative splicing of EDB domain and its subcellular location. The isoform EDB(−)FN1 intracellularly inhibited tumor proliferation by upregulating p21 expression, whereas extracellular EDB(+)FN1 that was up-regulated by ZMAT3 promoted lymph node metastasis via the VEGF signaling pathway

Automatic matches of the figure's words to Homo sapiens gene names (unchecked): FN1, ZMAT3, ITGB1
